Tulp1 (MGI:MGI:109571)
Organism: Mus musculus
Type: Gene Ontology causal activity model

Annotated activities:
- Tulp1 acts causally upstream of or within protein localization to photoreceptor outer segment (occurs in retina; results in movement of Gucy2e) [mutant phenotype: PMID 21867699]
- Tulp1 acts causally upstream of or within protein localization to photoreceptor outer segment (occurs in retina; primary input Nup42) [mutant phenotype: PMID 22183407]
- Tulp1 acts causally upstream of or within protein localization to photoreceptor outer segment (occurs in retina; primary input Guca1b) [mutant phenotype: PMID 22183407]
- Tulp1 acts causally upstream of or within phagocytosis, recognition [mutant phenotype: PMID 19837063]
- Tulp1 acts causally upstream of or within protein localization to photoreceptor outer segment (occurs in retina; primary input Map1a) [mutant phenotype: PMID 24664738]
- Tulp1 acts causally upstream of or within photoreceptor cell maintenance (occurs in retina) [mutant phenotype: PMID 17525220]
- Tulp1 acts causally upstream of or within photoreceptor cell maintenance [mutant phenotype: PMID 10607826]
- Tulp1 acts causally upstream of or within protein localization to photoreceptor outer segment (occurs in retina; primary input Rho) [mutant phenotype: PMID 11481257, PMID 22183407]
- Tulp1 acts causally upstream of or within vesicle-mediated transport (occurs in retina) [mutant phenotype: PMID 10549638]
- Tulp1 acts causally upstream of or within retina development in camera-type eye (results in development of retina) [mutant phenotype: PMID 21052544]
- Tulp1 acts causally upstream of or within protein localization to photoreceptor outer segment (occurs in retina; primary input Guca1a) [mutant phenotype: PMID 21867699, PMID 22183407]
- Tulp1 acts causally upstream of or within protein localization to photoreceptor outer segment (occurs in retina; results in movement of Guca2b) [mutant phenotype: PMID 21867699]
- Tulp1 acts causally upstream of or within protein localization to photoreceptor outer segment (occurs in retina; primary input Opn1sw) [mutant phenotype: PMID 22183407]
- Tulp1 acts causally upstream of or within protein localization to photoreceptor outer segment (occurs in retina; results in movement of Opn1sw) [mutant phenotype: PMID 21867699]
- Tulp1 has protein binding; input Dnm1; occurs in retina [physical interaction: PMID 23746204]
- Tulp1 has protein binding; input Map1b; occurs in retina [physical interaction: PMID 24664738]
Other statements:
- Tulp1 (located in axon terminus (part of retina)) [direct assay: PMID 11481257]
- Tulp1 (located in cytosol (part of retina)) [direct assay: PMID 11481257]
- Tulp1 (located in extracellular region) [direct assay: PMID 19695251]
- Tulp1 (located in photoreceptor inner segment (part of retina)) [direct assay: PMID 10549638]